Text mining of the figure suggests these Homo sapiens genes: PTS, HPR, HBD, COG5

Caption: Protein changes of the central metabolic pathway in C. tyrobutyricum. The protein changes are from TMT-labeled identification results. Genes which products were identified are indicated in blue. Genes indicated in black are those genes whose products were not identified in TMT-labeled samples but were identified in label-free samples. Genes indicated in red are those genes whose products were not identified both in TMT-labeled and label-free peptide samples. Glucose-6-P, glucose-6-phosphate; Fdox, oxidized ferredoxin.
Paper: Deciphering Clostridium tyrobutyricum Metabolism Based on the Whole-Genome Sequence and Proteome Analyses. Joungmin Lee, et al. mBio. 2016 May-Jun;7(3):e00743-16. PMC4916380, F3
Pathway figure: Central metabolic pathway in C. tyrobutyricum
